Organism: Homo sapiens

Complexes listed under this subunit:
[this subunit] x2 [PDB; PDB:5ltu, PDB:7nnj]

Subunit: NUDT4